# TM9SF3
Organism: Homo sapiens
Identifier: Q9HD45
Protein name: Transmembrane 9 superfamily member 3

Regulation collected from pathway and interaction resources:
FOXP3 (Forkhead box protein P3) regulates transcription of TM9SF3 [HTRIdb; PMID 20554955]
hsa-miR-21 targets the mRNA of TM9SF3 [miR2Disease, miRTarBase; PMID 19253296]

Intercellular roles and location: cell surface, intracellular, plasma membrane transmembrane, transmembrane